ergothioneine biosynthesis II (fungi)

Organisms with evidence: Neurospora crassa, Mycolicibacterium smegmatis, Schizosaccharomyces pombe
Source: MetaCyc
The source copy stores no step order; order and directions below are inferred from shared metabolites.

Steps:
1. 3 S-adenosyl-L-methionine + L-histidine => hercynine + 3 S-adenosyl-L-homocysteine + 3 H+ (EC 2.1.1.44; RXN-14431)
   enzyme: L-histidine Nα-methyltransferase [Neurospora crassa], encoded by egt-1 (NCU04343)
   enzyme: L-histidine Nα-methyltransferase [Mycobacterium smegmatis], encoded by egtD (MSMEG_6247)
2. hercynine + L-cysteine + oxygen => S-(hercyn-2-yl)-L-cysteine S-oxide + H2O (EC 1.21.3.10; RXN-15801)
   enzyme: hercynylcysteine S-oxide synthase [Neurospora crassa], encoded by egt-1 (NCU04343); cofactors: Fe2+
3. S-(hercyn-2-yl)-L-cysteine S-oxide + H2O => 2-(hydroxysulfanyl)hercynine + pyruvate + ammonium (RXN-18088)
   enzyme: hercynylcysteine S-oxide lyase [Mycobacterium smegmatis], encoded by egtE (MSMEG_6246); cofactors: pyridoxal 5'-phosphate
   enzyme: hercynylcysteine S-oxide lyase [Schizosaccharomyces pombe], encoded by egt-2 (SPBC660.12c); cofactors: pyridoxal 5'-phosphate
4. 2-(hydroxysulfanyl)hercynine + a reduced unknown electron carrier => ergothioneine + an oxidized unknown electron carrier + H2O (RXN-18089; spontaneous)
5. ergothioneine <=> ergothioneine (thione form) (RXN-15804; spontaneous)

Genes (4): egt-1, egtD, egtE, egt-2

Identifier: PWY-7550
Pathway class: Ergothioneine Biosynthesis
Expected taxonomic range: Fungi
